DLC1
Organism: Homo sapiens
Identifier: Q96QB1
Protein name: Rho GTPase-activating protein 7

Regulation collected from pathway and interaction resources:
AKT1 (RAC-alpha serine/threonine-protein kinase) acts on DLC1 [Adhesome, HPRD, HPRD-phos, PhosphoPoint, PhosphoSite, SIGNOR, iPTMnet; PMID 16338927, 29114068]
ARHGAP1 (Rho GTPase-activating protein 1) acts on DLC1 [ACSN; PMID 14633674]
CDK5 (Cyclin-dependent kinase 5) activates DLC1 [PhosphoSite, SIGNOR; PMID 25452387]
PRKD1 (Serine/threonine-protein kinase D1) inhibits DLC1 [PhosphoSite, SIGNOR, iPTMnet; PMID 21087603]
AR (Androgen receptor) regulates transcription of DLC1 [HTRIdb; PMID 20610535]
Transcription factors without a cited paper, each regulates transcription of DLC1: CEBPB [ReMap, RegNetwork, TRED, DoRothEA confidence B]
hsa-miR-200a-3p targets the mRNA of DLC1 [miRTarBase; PMID 23708087, 34751841]
hsa-miR-200c targets the mRNA of DLC1 [miRTarBase; PMID 23708087, 34071861]
hsa-miR-106b-3p targets the mRNA of DLC1 [miRTarBase; PMID 32065214]
hsa-miR-200b-3p targets the mRNA of DLC1 [miRTarBase; PMID 23708087]
hsa-miR-873 targets the mRNA of DLC1 [miRTarBase; PMID 33439397]
Phosphorylation at Ser327 by AKT1 [HPRD, KEA; PMID 16338927]
Phosphorylation at Ser329 by AKT1 [HPRD, KEA; PMID 16338927]
Phosphorylation at Ser567 by AKT1 [HPRD, KEA; PMID 16338927]
Phosphorylation at Ser764 by AKT1 [HPRD, KEA; PMID 16338927]
Phosphorylation at Ser859 by CDK5 [PhosphoSite]
Phosphorylation at Ser946 by CDK5 [PhosphoSite]
Phosphorylation at Ser1004 by AKT1 [HPRD, KEA, PhosphoSite; PMID 16338927]
Binding partners, no direction known: RASA1 [Adhesome, DOMINO, HINT, IntAct, Lit-BM-17; PMID 19151751, 24412244]; TNS2 [HINT, Lit-BM-17; PMID 16951145, 22645138]

Intercellular roles and location: intracellular